Organism: Escherichia coli (strain SMS-3-5 / SECEC)

Member: S-adenosylmethionine:tRNA ribosyltransferase-isomerase, gene queA (EcSMS35_0437), UniProt B1LJF3, EC 2.4.99.17
  7-aminomethyl-7-carbaguanosine(34) in tRNA + S-adenosyl-L-methionine = epoxyqueuosine(34) in tRNA + adenine + L-methionine + 2 H(+) [RHEA:32155]
  Location: Cytoplasm
  Evidence for the pathway: by sequence model
Member: NADPH-dependent 7-cyano-7-deazaguanine reductase, gene queF (EcSMS35_2934), UniProt B1LQY7, EC 1.7.1.13
  7-aminomethyl-7-carbaguanine + 2 NADP(+) = 7-cyano-7-carbaguanine + 2 NADPH + 3 H(+) [RHEA:13409]
  Location: Cytoplasm
  Function: Catalyzes the NADPH-dependent reduction of 7-cyano-7-deazaguanine (preQ0) to 7-aminomethyl-7-deazaguanine (preQ1).
  Evidence for the pathway: by sequence model
Member: Queuine tRNA-ribosyltransferase, gene tgt (EcSMS35_0438), UniProt B1LJF4, EC 2.4.2.29
  7-aminomethyl-7-carbaguanine + guanosine(34) in tRNA = 7-aminomethyl-7-carbaguanosine(34) in tRNA + guanine [RHEA:24104]
  Cofactors: Zn(2+)
  Function: Catalyzes the base-exchange of a guanine (G) residue with the queuine precursor 7-aminomethyl-7-deazaguanine (PreQ1) at position 34 (anticodon wobble position) in tRNAs with GU(N) anticodons (tRNA-Asp, -Asn, -His and -Tyr). Catalysis occurs through a double-displacement mechanism. The nucleophile active site attacks the C1' of nucleotide 34 to detach the guanine base from the RNA, forming a covalent enzyme-RNA intermediate. The proton acceptor active site deprotonates the incoming PreQ1, allowing a nucleophilic attack on the C1' of the ribose to form the product. After dissociation, two additional enzymatic reactions on the tRNA convert PreQ1 to queuine (Q), resulting in the hypermodified nucleoside queuosine (7-(((4,5-cis-dihydroxy-2-cyclopenten-1-yl)amino)methyl)-7-deazaguanosine).
  Evidence for the pathway: by sequence model

Pathway: tRNA-queuosine biosynthesis (trna modification) in Escherichia coli (strain SMS-3-5 / SECEC).
